Organism: Homo sapiens

Complexes listed under this subunit:
1. Mitochondrial processing peptidase complex: PMPCB, [this subunit] [ComplexPortal, hu.MAP, hu.MAP2; PMID 14755292, 32443488]

Subunit: PMPCA